Category: whole.blood.JJV
Organism: Homo sapiens
Source: TFcensus, tissue

Members (67):
- ATF1, BACH1, BCL6, CBFB, CREB1, CREB5, DR1, E2F3, ELF1, ELF4, FLI1, FOXN3, GATA3, HBP1, HHEX, HLX, IFI16, IRF1, IRF2, IRF7, IRF8, JUND, KLF2, KLF6, LEF1, MAFB, MAX, MYBL1, NFATC3, NFE2, NFIL3, NFKB1, NFYC, NR3C1, PBX2, PHF20, RARA, RBPJ, RCOR1, RUNX3, RXRA, SMAD2, SP110, SP2, SP3, SPI1, STAT1, STAT4, STAT5B, STAT6
- TAL1, TBX21, TFEB, TP53, VEZF1, ZBTB1, ZBTB18, ZEB2, ZFP36L2, ZNF143, ZNF200, ZNF217, ZNF267, ZNF274, ZNF292, ZNF394, ZNF467